Non-Canonical Roles of Apoptotic Caspases in the Nervous System
Non-Canonical Roles of Apoptotic Caspases in the Nervous System. Mahshid H. Dehkordi, et al. Front Cell Dev Biol. 2022;10:840023. PMC8904960, F1

During apoptosis “executioner” caspases (caspase-3,-6 and -7) are activated by upstream “initiator” caspases (caspase-8 and caspase-9). In the extrinsic or death receptor pathway caspase-8 is activated by ligands binding to members of the death receptor family. Ligand binding triggers the recruitment of proteins to a large complex, the Death Inducing Signalling Complex (DISC). Caspase-8 is amongst those proteins, and its recruitment drives the autocatalytic processing and activation of caspase-8. In some cells caspase-8 then cleaves and activates caspase-3 directly. In other cells, caspase-8 cleaves a protein called Bid, an event that allows the cleaved Bid to activate the intrinsic or mitochondrial apoptotic pathway. In the mitochondrial death pathway signals cause the release of proteins from the inner mitochondrial membrane space. One of these proteins, cytochrome c, then binds to a cytosolic protein called Apaf-1. Cytochrome c binding causes Apaf-1 oligomerization and the formation of a protein complex (the apoptosome) that recruits and activates caspase-9. Caspase-9 is then able to activate the downstream effector caspases. Proteins of the Bcl-2 family control the release of cytochrome c from mitochondria, and can be both pro- and anti-apoptotic. Bax and Bak are pro-apoptotic members that sit in the mitochondrial membrane and are required for cytochrome c release. The pro-apoptotic activity of Bax and Bak is suppressed by the binding of anti-apoptotic members like Bcl-2 and Bcl-XL. BH3-only proteins like Bid, PUMA, Bim etc are pro-apoptotic Bcl-2 family members that act either by inhibiting anti-apoptotic Bcl-2 proteins, or by directly binding the pro-apoptotic proteins. Created with BioRender.com.

Possible Homo sapiens genes, matched automatically to the figure's text: FAS, BID, BAX, APAF1
